Common ubiquitin linkages and their consequences
Beyond ubiquitination: the atypical functions of Fbxo7 and other F-box proteins. David E. Nelson, et al. Open Biol. 2013 Oct;3(10):130131. PMC3814724, F2

Common ubiquitin linkages and their consequences. (a) Polyubiquitin chains linked via lysine 48 (K48) to the preceding ubiquitin molecule usually target proteins for degradation via the 26S proteasome. Poly-K48 chains can also result in proteasome-mediated protein cleavage such as in the case of the NF-κB subunits, p100 and p105, being processed into p52 and p50, respectively. (b) Polyubiquitination via lysine 63 (K63) is also common. This type of ubiquitination usually acts as a scaffold for UBPs that recruit other protein complexes, and also mediates alternate outcomes such as changes to cell signalling (e.g. ubiquitinated RIP can recruit NF-κB signalling pathway components), activation of the endosomal pathway (e.g. resulting in internalization of membrane proteins such as receptor tyrosine kinases) and activation of the autophagic/lysosomal pathway (e.g. resulting in degradation of target proteins and organelles independently of the proteasome). (c) Monoubiquitination, or multi-monoubiquitination, can result in changes to substrate function, localization or protein binding.

Possible Homo sapiens genes, matched automatically to the figure's text: NFKB1, PRKN, MAP1LC3A
